MIR885 (Homo sapiens): relations recorded in Comparative Toxicogenomics Database
This database curates links between chemicals and genes. Its gene-to-gene pairs are inferred by rule, often only because both genes are linked to the same chemical, so the cited papers may not show a direct effect.

MIR885 has its state changed by CYP1A1 [PMID 26489516, 32198085]; CYP1A2 [PMID 12401345, 15155557, 17097115, 19135037, 21915887, 23850985 and 7 more].
MIR885 is affected by 17beta-estradiol [PMID 24877718]; amphotericin B [PMID 28534445]; chenodeoxycholic acid [PMID 27174168]; doxorubicin [PMID 26842497]; ethanol [PMID 28545106]; paracetamol [PMID 25092309, 26489516, 28545106]; sodium arsenite [PMID 28972549].
MIR885 is in a complex with AGO2.